CXCR6-based immunotherapy in autoimmune, cancer and inflammatory infliction
CXCR6-based immunotherapy in autoimmune, cancer and inflammatory infliction. Tingting Li, et al. Acta Pharm Sin B. 2022 Aug;12(8):3255-3262. PMC9366225, F1

The function of CXCR6 and CXCL16. The left panel shows the process of CXCR6+ cell differentiation, adhesion, infiltration and recruiting to the inflamed or tumor site and interacting with DC or tissue cells with CXCR6 expression. The right panel exhibits the activated intracellular signaling pathway upon CXCR6–CXCL16 binding. IL, interleukin; CXCL16, CXC chemokine ligand 16; mCXCL16, transmembrane CXCL16; sCXCL16, soluble form of CXCL16; IFN, interferon; TNF, tumor necrosis factor; PRF, perforin; Gzm, granzyme; ADAM10, metalloproteinase 10; DC, dendritic cell; CXCR6, CXC chemokine receptor 6; Akt/mTOR, protein-serine-threonine kinase/mammalian target of rapamycin; ERK/MAPK, extracellular regulated protein kinases/mitogen-activated protein kinases; NF-κB, nuclear factor kappa-B.

Candidate Homo sapiens genes, from OCR of the figure and alias matching: ADAM10, MTOR, CXCR6
